tandospirone
Mus musculus, Comparative Toxicogenomics Database, MeSH C055267

Interactions in context:
- tandospirone inhibits the reaction [Haloperidol results in increased expression of FOS protein] (PMID 19352073)
- WAY 100135 inhibits the reaction [tandospirone inhibits the reaction [Haloperidol results in increased expression of FOS protein]] (PMID 19352073)
